Automatic matches of the figure's words to Homo sapiens gene names (unchecked): PRKACG, CA2, PRKCD, MAPK11, CASR, PRKCB, MAPK13, MAPK14, PLCD3, ARHGEF12, PRKD3, MUC7, PRKCZ, PRKCQ, PLCB1, PRKCA, RHOA, MAPK10, PRKAR2B, PRKCI, PRKACB, PLCG2, PLCD4, PLCZ1, MAPK12, PRKAR2A, MAPK1, MAPK3, PLCE1, PLCD1, PRKAR1B, PRKACA, MAPK8, PLCG1, MAPK9, PLCB4, PRKCE, PRKAR1A, PLCB3, PRKCH, PLCB2, PRKCG

Caption: Calcium sensing receptor (CaSR), a novel signaling mechanism in ASM known for its activity in the parathyroid gland. Recent data suggest the involvement of CaSR in elevating [Ca2+]i and contractility in human ASM, especially in the context of inflammation which increases CaSR expression. Normally, CaSR is sensitive to extracellular Ca2+ ([Ca2+]o) and is modulated by polyamines (e.g., spermine, eosinophilic cationic protein), pH, and amino acids such as l-arginine. Intracellularly, CaSR activates the PLC/IP3pathway, but also enhances PKC, RhoA/ROCK, ERK, and other cascades that can contribute to increased [Ca2+]i and proliferation. Conversely, CaSR can block cAMP and thus impair bronchodilation. The potential importance of CaSR lies in the existence and trialing for CaSR agonists (calcimimetics) vs. antagonists (calcilytics) for other diseases.
Paper: Emerging concepts in smooth muscle contributions to airway structure and function: implications for health and disease. Y. S. Prakash. Am J Physiol Lung Cell Mol Physiol. 2016 Dec 1;311(6):L1113-L1140. PMC5206394, F4
Pathway figure: Calcium sensing receptor (CaSR), a novel signaling mechanism in ASM known for its activity in the parathyroid gland
